ABCC11
Organism: Homo sapiens
Identifier: Q96J66
Protein name: ATP-binding cassette sub-family C member 11

Regulation collected from pathway and interaction resources:
Signalling regulators without a cited paper, each inhibits ABCC11: PRKACA, RAPGEF3, RAPGEF4 [KEGG]
Transcription factors without a cited paper, each regulates transcription of ABCC11: FOS [HOCOMOCO, KEGG, PAZAR, DoRothEA confidence C]
Binding partners, no direction known: CEBPB [KEGG]; NFKB1 [KEGG]

Intercellular roles and location: cell surface, extracellular, intracellular, plasma membrane, receptor, transmembrane, transporter